H3c14 (MGI:MGI:2448355)
Organism: Mus musculus
Type: Gene Ontology causal activity model

Annotated activities:
- H3c14 has chromatin binding [PMID 19303854]
- H3c14 acts causally upstream of or within negative regulation of transcription by RNA polymerase II [PMID 19303854]
Other statements:
- H3c14 (located in nucleus) [PMID 19303854]